Organism: Homo sapiens
Location: Nucleus; Chromosome
General function: Involved in DNA binding
Specific function: Core component of nucleosome. Nucleosomes wrap and compact DNA into chromatin, limiting DNA accessibility to the cellular machineries which require DNA as a template. Histones thereby play a central role in transcription regulation, DNA repair, DNA replication and chromosomal stability. DNA accessibility is regulated via a complex set of post-translational modifications of histones, also called histone code, and nucleosome remodeling
Domains: Histone (PF00125)

## Associated metabolites
Calcium

## Gene Ontology
Component: organelle; protein-dna complex; nucleosome; nucleus; intracellular membrane-bounded organelle; membrane-bounded organelle; macromolecular complex
Function: binding; nucleic acid binding; dna binding
Process: chromosome organization; chromatin organization; organelle organization; cellular component organization at cellular level; cellular process; nucleosome assembly; nucleosome organization

## References
PMID 14702039, PMID 15489334, PMID 16710414, PMID 19608861, PMID 19203578, PMID 15010469, PMID 18001824, PMID 18001825, PMID 19203579, PMID 12408966, PMID 15078818, PMID 15386022, PMID 15823041, PMID 16359901, PMID 16702407

Protein: Histone H2A type 3 (gene HIST3H2A, UniProt Q7L7L0, HMDBP07731, locus 1q42.13)